ARNT
Organism: Homo sapiens

Complexes listed under this subunit:
1. ARNT x2 [PDB; PDB:8g4a, PDB:2hv1, PDB:4eq1]
2. Arnt-Sim2 complex: ARNT, SIM2 [Compleat; PMID 11782478]
3. ARNT-HLF complex: ARNT, HLF [CORUM, Compleat; PMID 9113979]
4. Arnt-Sim1 complex: ARNT, SIM1, SIM2 [Compleat; PMID 11782478]
5. HT_DM_Cluster539: ARNT, SIM1, SIM2, ARNT2 [Compleat; PMID 22036573]
6. AHR-ARNT: ARNT x2, AHR x2 [Compleat, KEGG-MEDICUS, PDB, SIGNOR; PMID 1317062; PDB:5nj8]
7. Hypoxia-inducible transcription factor complex, HIF2: ARNT x2, EPAS1 x2 [ComplexPortal, PDB, SPIKE; PMID 27721191, 14755292, 23434853, 30429208; PDB:3f1n, PDB:6x21, PDB:4ghi, PDB:8ck4, PDB:6x37, PDB:3f1o, PDB:6czw, PDB:3h82]